Left side:
- (3S)-hydroxy-(8Z,11Z)-tetradecadienoyl-CoA [(3S,8Z,11Z)-3-hydroxytetradecadienoyl-CoA(4−)]: CHEBI:233844; formula C35H54N7O18P3S, charge -4; SMILES CC/C=C\C/C=C\CCCC[C@H](O)CC(=O)SCCNC(=O)CCNC(=O)[C@H](O)C(C)(C)COP(=O)([O-])OP(=O)([O-])OC[C@H]1O[C@@H](n2cnc3c(N)ncnc32)[C@H](O)[C@@H]1OP(=O)([O-])[O-]
- NAD(+) [NAD(1−)]: CHEBI:57540; formula C21H26N7O14P2, charge -1; SMILES NC(=O)c1ccc[n+]([C@@H]2O[C@H](COP(=O)([O-])OP(=O)([O-])OC[C@H]3O[C@@H](n4cnc5c(N)ncnc54)[C@H](O)[C@@H]3O)[C@@H](O)[C@H]2O)c1
Right side:
- 3-oxo-(8Z,11Z)-tetradecadienoyl-CoA [3-oxo-(8Z,11Z)-tetradecadienoyl-CoA(4−)]: CHEBI:233803; formula C35H52N7O18P3S, charge -4; SMILES CC/C=C\C/C=C\CCCCC(=O)CC(=O)SCCNC(=O)CCNC(=O)[C@H](O)C(C)(C)COP(=O)([O-])OP(=O)([O-])OC[C@H]1O[C@@H](n2cnc3c(N)ncnc32)[C@H](O)[C@@H]1OP(=O)([O-])[O-]
- NADH [NADH(2−)]: CHEBI:57945; formula C21H27N7O14P2, charge -2; SMILES NC(=O)C1=CN([C@@H]2O[C@H](COP(=O)([O-])OP(=O)([O-])OC[C@H]3O[C@@H](n4cnc5c(N)ncnc54)[C@H](O)[C@@H]3O)[C@@H](O)[C@H]2O)C=CC1
- H(+) [hydron]: CHEBI:15378; formula H, charge 1; SMILES [H+]
Reaction SMILES (left to right): CC/C=C\C/C=C\CCCC[C@H](O)CC(=O)SCCNC(=O)CCNC(=O)[C@H](O)C(C)(C)COP(=O)([O-])OP(=O)([O-])OC[C@H]1O[C@@H](N2C=NC3=C2N=CN=C3N)[C@H](O)[C@@H]1OP(=O)([O-])[O-].NC(=O)C1=CC=C[N+]([C@@H]2O[C@H](COP(=O)([O-])OP(=O)([O-])OC[C@H]3O[C@@H](N4C=NC5=C4N=CN=C5N)[C@H](O)[C@@H]3O)[C@@H](O)[C@H]2O)=C1>>CC/C=C\C/C=C\CCCCC(=O)CC(=O)SCCNC(=O)CCNC(=O)[C@H](O)C(C)(C)COP(=O)([O-])OP(=O)([O-])OC[C@H]1O[C@@H](N2C=NC3=C2N=CN=C3N)[C@H](O)[C@@H]1OP(=O)([O-])[O-].NC(=O)C1=CN([C@@H]2O[C@H](COP(=O)([O-])OP(=O)([O-])OC[C@H]3O[C@@H](N4C=NC5=C4N=CN=C5N)[C@H](O)[C@@H]3O)[C@@H](O)[C@H]2O)C=CC1.[H+]
Status: preliminary, chemically balanced.

Enzymes curated in Swiss-Prot (4 proteins, 4 organisms):
- Homo sapiens (Human): HADHA, Trifunctional enzyme subunit alpha, mitochondrial (P40939; physiological direction left-to-right; curator inference; PMID:1550553, PMID:38372965, PMID:8163672, PMID:8651282)
- Mus musculus (Mouse): Hadha, Trifunctional enzyme subunit alpha, mitochondrial (Q8BMS1; physiological direction left-to-right; by similarity)
- Rattus norvegicus (Rat): Hadha, Trifunctional enzyme subunit alpha, mitochondrial (Q64428; physiological direction left-to-right; by similarity)
- Sus scrofa (Pig): HADHA, Trifunctional enzyme subunit alpha, mitochondrial (Q29554; physiological direction left-to-right; by similarity)

Literature: PMID:26474213

These participants make up RHEA:84679: (3S)-hydroxy-(8Z,11Z)-tetradecadienoyl-CoA + NAD(+) = 3-oxo-(8Z,11Z)-tetradecadienoyl-CoA + NADH + H(+)
Gene Ontology function: GO:0016509 long-chain (3S)-3-hydroxyacyl-CoA dehydrogenase (NAD+) activity
Comment: Inferred from experimental evidence in parent RHEA:52656.
Specific form of: a long-chain (3S)-3-hydroxy fatty acyl-CoA + NAD(+) = a long-chain 3-oxo-fatty acyl-CoA + NADH + H(+) (RHEA:52656)
